Jak3 (MGI:MGI:99928)
Organism: Mus musculus
Type: Gene Ontology causal activity model

Annotated activities:
- Jak3 acts causally upstream of or within peptidyl-tyrosine phosphorylation [direct assay: PMID 10872802]
- Jak3 acts causally upstream of or within cellular response to cytokine stimulus [mutant phenotype: PMID 19414010]
- Jak3 acts causally upstream of or within lymph node development [author statement supported by traceable reference: PMID 10687308]
- Jak3 acts causally upstream of or within positive regulation of transcription by RNA polymerase II [mutant phenotype: PMID 10485657]
- Jak3 acts causally upstream of or within cytokine-mediated signaling pathway (occurs in T cell) [direct assay: PMID 8022486]
- Jak3 acts causally upstream of or within enzyme-linked receptor protein signaling pathway (occurs in T cell) [direct assay: PMID 8022486]
- Jak3 acts causally upstream of or within intracellular signal transduction (occurs in T cell) [direct assay: PMID 8022486]
- Jak3 has protein binding; input Sh2b2 [physical interaction: PMID 10872802]
- Jak3 has protein tyrosine kinase activity [direct assay: PMID 10872802]
- Jak3 has protein tyrosine kinase activity; occurs in T cell [direct assay: PMID 8022486]